A lipid-related gene of Caenorhabditis elegans (LIPID MAPS Proteome Database).

GO function: transferase activity, transferring glycosyl groups (IEA)
Domains: Glycosyltransferase 2-like; Nucleotide-diphospho-sugar transferases

This is algn-5, Protein H43I07.3 (Caenorhabditis elegans).